TRNA-queuosine biosynthesis in Prochlorococcus marinus (strain NATL2A)

Class: tRNA modification

Member: S-adenosylmethionine:tRNA ribosyltransferase-isomerase, gene queA (PMN2A_1740), UniProt Q46H06, EC 2.4.99.17
  7-aminomethyl-7-carbaguanosine(34) in tRNA + S-adenosyl-L-methionine = epoxyqueuosine(34) in tRNA + adenine + L-methionine + 2 H(+) [RHEA:32155]
  Location: Cytoplasm
  Evidence for the pathway: by sequence model
Member: NADPH-dependent 7-cyano-7-deazaguanine reductase, gene queF (PMN2A_0991), UniProt Q46J47, EC 1.7.1.13
  7-aminomethyl-7-carbaguanine + 2 NADP(+) = 7-cyano-7-carbaguanine + 2 NADPH + 3 H(+) [RHEA:13409]
  Location: Cytoplasm
  Evidence for the pathway: by sequence model
Member: Epoxyqueuosine reductase, gene queG (PMN2A_1334), UniProt Q46I55, EC 1.17.99.6
  epoxyqueuosine(34) in tRNA + AH2 = queuosine(34) in tRNA + A + H2O [RHEA:32159]
  Cofactors: cob(II)alamin, [4Fe-4S] cluster
  Location: Cytoplasm
  Function: Catalyzes the conversion of epoxyqueuosine (oQ) to queuosine (Q), which is a hypermodified base found in the wobble positions of tRNA(Asp), tRNA(Asn), tRNA(His) and tRNA(Tyr).
  Evidence for the pathway: by sequence model
